Kinetic measurements of one enzymatic reaction
Enterococcus faecalis: NADH peroxidase (EC 1.11.1.1).
  - forward direction; rate law Michaelis-Menten; recombinant; pH 5.65, 26 °C; concentration(H2O2) 0 to 0.0027 M, Km(H2O2) 0.0002 M, kcat 100 s^-1
  - forward direction; pH 8.5, 30 °C; concentration(unknown compound) 0.01 mg/ml, Vmax 0.0001167 mol s^-1 g^-1, concentration(NADH) 0.001 M, Km(H2O2) 8e-05 M, Km(NADH) 2e-06 M, concentration(H2O2) 0.01 M
Enterococcus faecalis: NADH peroxidase (EC 1.11.1.1), npr (P37062). Source: Analysis of the kinetic and redox properties of the NADH peroxidase R303M mutant: correlation with the crystal structure (PMID 10956025).
  - forward direction
  values for mutant R303M, pH 7.0, 5.0 °C: Km(NADH) 1e-06 M, Km(H2O2) 0.0064 M, kcat(NADH) 3 s^-1, kcat(H2O2) 3 s^-1
  values for mutant R303M, pH 5.4, 25.0 °C: Km(H2O2) 0.0057 M, kcat(H2O2) 8.2 s^-1, kcat/Km(H2O2) 1400 M^-1 s^-1
Enterococcus faecalis: NADH peroxidase (EC 1.11.1.1), npr (P37062). Source: The Streptococcus faecalis oxidases for reduced diphosphopyridine nucleotide. III. Isolation and properties of a flavin peroxidase for reduced diphosphopyridine nucleotide (PMID 13416259).
  - forward direction; rate law Michaelis-Menten; recombinant; pH 5.65, 26 °C; kcat 100 s^-1, Km(NADH) 1.4e-05 M, concentration(NADH) 0 to 0.00012 M
Enterococcus faecalis: NADH peroxidase (EC 1.11.1.1), npr (P37062). Source: DPNH peroxidase: effector activities of DPN (PMID 199166).
  - forward direction; pH 5.4, 25 °C; Km(H2O2) 2.7e-07 M, kcat 6.667 s^-1, Km(NADH) 6.8e-06 M
Enterococcus faecalis: NADH peroxidase (EC 1.11.1.1), npr (P37062). Source: Kinetic mechanism and nucleotide specificity of NADH peroxidase (PMID 3124762).
  - forward direction; rate law Michaelis-Menten; pH 7.5, 25 °C; Vmax 0.000245 mol s^-1 g^-1, concentration(H2O2) 0 to 0.001 M, concentration(NADH) 0.0035 to 0.035 M, Km(NADH) 2.5e-06 ± 4e-07 M
  - forward direction; rate law Michaelis-Menten; pH 7.5, 25 °C; concentration(NADH) 3.5e-06 to 3.5e-05 M, Vmax 0.000245 mol s^-1 g^-1, concentration(H2O2) 0 to 0.001 M, Km(H2O2) 1.2e-05 ± 1e-06 M
  - forward direction; rate law Ping Pong; pH 7.5, 25 °C; Km(NADH) 2.5e-06 ± 4e-07 M, Km(H2O2) 1.2e-05 M, concentration(NADH) 0.0035 to 0.035 M, Vmax 0.000245 mol s^-1 g^-1, concentration(H2O2) 0 to 0.001 M
Enterococcus faecalis: NADH peroxidase (EC 1.11.1.1), npr (P37062). Source: Analysis of the kinetic mechanism of enterococcal NADH peroxidase reveals catalytic roles for NADH complexes with both oxidized and two-electron-reduced enzyme forms (PMID 7578008).
  - forward direction; pH 7, 5 °C; Km(NADH) 3e-06 M, kcat 23.3 s^-1, concentration(unknown compound) 5e-08 to 1e-07 M, Km(H2O2) 1.41e-05 M
  - forward direction; pH 8.5, 5 °C; kcat 3.9 s^-1, concentration(unknown compound) 5e-08 to 1e-07 M, Km(H2O2) 1.1e-06 M, Km(NADH) 8e-07 M
  - forward direction; pH 7, 5 °C; Km(H2O2) 7.7e-06 M, concentration(unknown compound) 5e-08 to 1e-07 M, Km(NADH) 6.1e-06 M, kcat 23 s^-1
  - forward direction
Enterococcus faecalis: NADH peroxidase (EC 1.11.1.1), npr (P37062). Source: Purification and analysis of streptococcal NADH peroxidase expressed in Escherichia coli (PMID 8428993).
  - forward direction; rate law Ping Pong; recombinant; pH 5.5, 25 °C; kcat 123 s^-1, concentration(H2O2) 0 to 0.002 M, Vmax 0.00245 mol s^-1 g^-1, Km(NADH) 6.3e-06 M, Km(H2O2) 0.00013 M, concentration(NADH) 0 to 3e-05 M
  - forward direction; rate law Ping Pong; recombinant; pH 7.5, 25 °C; Km(NADH) 4e-06 M, Km(H2O2) 1.01e-05 M, Vmax 0.0007383 mol s^-1 g^-1, kcat 37 s^-1, concentration(H2O2) 0 to 0.002 M, concentration(NADH) 0 to 3e-05 M
Enterococcus faecalis: NADH peroxidase (EC 1.11.1.1), npr (P37062). Source: The active-site histidine-10 of enterococcal NADH peroxidase is not essential for catalytic activity (PMID 8652580).
  - forward direction; pH 7, 5 °C; Km(H2O2) 1.41e-05 M, concentration(unknown compound) 5e-08 to 1e-07 M, kcat 23.3 s^-1, Km(NADH) 3e-06 M
  - forward direction
Escherichia coli: nitric oxide dioxygenase (EC 1.14.12.17), hmp (P24232). Source: Escherichia coli flavohemoglobin is an efficient alkylhydroperoxide reductase (PMID 12663656).
  - forward direction; rate law Michaelis-Menten; recombinant; pH 7, 25 °C; concentration(unknown compound) 2e-07 to 1e-06 M, concentration(NADH) 0.00025 M, Km(H2O2) 0.00026 ± 2.8e-05 M, Vmax 1.315e-05 ± 1.7e-06 mol s^-1 g^-1

Reaction: NADH + H+ + H2O2 <-> NAD+ + 2 H2O (SABIO-RK)
KEGG Reaction: R00090
MetaNetX Reaction: MNXR101879
Rhea Reaction: 18510
MetaCyc Reaction: NADH-PEROXIDASE-RXN